Relations of Homo sapiens COLEC10 in Comparative Toxicogenomics Database, through Pathway Commons
Gene-to-gene relations here were derived automatically, often by joining two papers through a shared chemical. They need not mean that one gene acts on the other.

COLEC10 is affected by 17beta-estradiol [PMID 31614463]; Arsenic Trioxide [PMID 15761015]; CGP 52608 [PMID 28238834]; aflatoxin B1 [PMID 27153756]; aristolochic acid A [PMID 33212167]; bisphenol A [PMID 31601247]; niclosamide [PMID 28284560]; sodium arsenite [PMID 17879257].
COLEC10 is in a complex with RORA.